SPC24: innate immunity interactions
Curated in InnateDB. Organism: Homo sapiens.

SPC24 interacts with ZWINT (physical association). affinity chromatography technology, PMID 20360068; affinity chromatography technology, PMID 15824131; anti tag coimmunoprecipitation, epithelial cell, embryonic kidney cell line, PMID 26186194